myo-inositol-1-phosphate synthase
KEGG ortholog K01858
Symbol: INO1, ISYNA1
EC: 5.5.1.4

Reactions catalysed:
D-Glucose 6-phosphate <=> 1D-myo-Inositol 3-phosphate (R07324)

Pathways:
Streptomycin biosynthesis (map00521)
Inositol phosphate metabolism (map00562)
Metabolic pathways (map01100)
Biosynthesis of secondary metabolites (map01110)

Functional classification:
Enzymes > 5. Isomerases > 5.5  Intramolecular lyases > 5.5.1  Intramolecular lyases (only sub-subclass identified to date) > 5.5.1.4  inositol-3-phosphate synthase

Genes in model organisms:
Homo sapiens (human): ISYNA1
Mus musculus (house mouse): Isyna1
Drosophila melanogaster (fruit fly): Inos
Caenorhabditis elegans (nematode): inos-1
Saccharomyces cerevisiae (budding yeast): INO1
Arabidopsis thaliana (thale cress): MIPS2, MIPS1, MIPS3
Rattus norvegicus (rat): Isyna1
Oryza sativa japonica (Japanese rice): INO1, 4348467
Mycobacterium tuberculosis H37Rv: ino1

Cross-references:
COG: COG1260
GO: 0004512

References:
Park D et al. Molecular characterization of Drosophila melanogaster myo-inositol-1-phosphate synthase. Biochim Biophys Acta 1494:277-81 (2000) doi:10.1016/s0167-4781(00)00085-3
